A KEGG reference pathway (all organisms)

## Interactions and regulation
- Key: -> activation, -| inhibition, => induced expression, =| repressed expression, --- binding, -+- dissociation, ..> indirect effect, -/- lost interaction, ... state change.
- TNF -> TNFRSF1A
- TNFRSF1A -> FADD
- the complex of TRADD + FADD -> CASP8
- CASP8 -> CASP10; BID; CASP3
- BID -> BAX (indirect effect)
- BAX -> the complex of CYC + APAF1 + CASP9 (indirect effect)
- the complex of CYC + APAF1 + CASP9 -> CASP3
- IFNG -> IFNGR1
- IFNGR2 -> JAK1/JAK2
- JAK1/JAK2 -> STAT1 (phosphorylation)
- STAT1 => CIITA; NOS2
- CIITA -> RFX5/RFXANK/RFXAP; NFYA/NFYB/NFYC; CREB1
- CREB1 => MHC2; CD74
- NFYA/NFYB/NFYC => MHC2; CD74
- RFX5/RFXANK/RFXAP => MHC2; CD74
- Calcium cation -> CASP9; CAMK2 (indirect effect)
- CAMK2 -> STAT1 (phosphorylation)
- AKT -| BAD (phosphorylation)
- BAD -+- BCL2
- BCL2 -| the complex of CYC + APAF1 + CASP9 (indirect effect)
- CYC -> CASP3
- Mycobacterial trehalose dimycolate/Trehalose-6,6'-dibehenate -> CLEC4E
- IL10 -> the complex of IL10RA + IL10RB
- the complex of IL10RA + IL10RB -| CTSS
- CTSS -> RFX5/RFXANK/RFXAP; NFYA/NFYB/NFYC (indirect effect)
- CTSS -> CREB1
- the complex of CLEC4E + FCER1G -> SYK
- SYK -> CARD9
- the complex of CLEC7A + SRC -> SYK
- the complex of CARD9 + MALT1 + BCL10 -> NFKB1/RELA (indirect effect)
- NFKB1/RELA => CEBPB/CEBPG; NOS2; TNF; IL6; IL12A/IL12B; IL18; IL23A; IL1A/IL1B
- CEBPB/CEBPG -| CIITA
- lpqH -> the complex of TLR2 + TLR1/TLR6
- the complex of TLR2 + TLR1/TLR6 -> MYD88
- lprG -> the complex of TLR2 + TLR1/TLR6
- lprA -> the complex of TLR2 + TLR1/TLR6
- Lipoarabinomannan -> the complex of TLR2 + TLR1/TLR6
- Triacylated phosphatidyl-myo-inositol dimannoside/Tetraacylated phosphatidyl-myo-inositol dimannoside/Triacylated phosphatidyl-myo-inositol hexamannoside -> the complex of TLR2 + TLR1/TLR6
- Lipomannan -> the complex of TLR2 + TLR1/TLR6
- CD14 -> TLR2
- the complex of MYD88 + TIRAP -> IRAK4; FADD
- the complex of MYD88 + TIRAP -> CYP27B1; VDR (indirect effect)
- IRAK4 -> IRAK1/IRAK2
- IRAK1/IRAK2 -> TRAF6
- TRAF6 -> NFKB1/RELA; P38; ERK; JNK (indirect effect)
- P38 => NOS2; TNF; IL6; IL12A/IL12B; IL18; IL23A; IL1A/IL1B (indirect effect)
- JNK => NOS2; TNF; IL6; IL12A/IL12B; IL18; IL23A; IL1A/IL1B (indirect effect)
- ERK => NOS2; TNF; IL6; IL12A/IL12B; IL18; IL23A; IL1A/IL1B (indirect effect)
- VDR -> CAMP (indirect effect)
- NOD2 -> RIPK2
- RIPK2 -> NFKB1/RELA; P38; ERK; JNK (indirect effect)
- pstS -> the complex of TLR2 + TLR1/TLR6; TLR4
- TLR4 -> MYD88
- dnaK -> the complex of TLR2 + TLR1/TLR6; TLR4
- groEL -> TLR4
- esx -| the complex of TLR2 + TLR1/TLR6
- Lipopolysaccharide -> TLR4
- Mannose-capped lipoarabinomannan -| the complex of TLR2 + TLR1/TLR6
- CD14 -> TLR4
- RHOA -> RAF1 (phosphorylation)
- RAF1 -> NFKB1/RELA (phosphorylation)
- TLR9 -> MYD88
- MYD88 => IFNA; IFNB (indirect effect)
- Triacylated phosphatidyl-myo-inositol hexamannoside/Tetraacylated phosphatidyl-myo-inositol hexamannoside -> CLEC4L_M
- CLEC4L_M --- the complex of ARHGEF12 + RHOA; the complex of LSP1 + KSR1 + PLK3
- CLEC4L_M -> IL10; TGFB1/TGFB2/TGFB3 (indirect effect)
- the complex of LSP1 + KSR1 + PLK3 --- RAF1
- Lipomannan -> CLEC4L_M
- Mannose-capped lipoarabinomannan -> CLEC4L_M
- C3 -> CR1
- Calcitriol -> VDR
- Triacylated phosphatidyl-myo-inositol dimannoside/Tetraacylated phosphatidyl-myo-inositol dimannoside/Triacylated phosphatidyl-myo-inositol hexamannoside -> the complex of ITGB2 + ITGAM
- C3 -> the complex of ITGAX + ITGB2; the complex of ITGB2 + ITGAM
- 1-Phosphatidyl-D-myo-inositol -> PIK3C3
- the complex of RAB5A/RAB5B/RAB5C + PIK3C3 -> 1-Phosphatidyl-1D-myo-inositol 3-phosphate
- 1-Phosphatidyl-1D-myo-inositol 3-phosphate -> EEA1 (indirect effect)
- CORO1A -> pknG (indirect effect)
- sapM -| 1-Phosphatidyl-1D-myo-inositol 3-phosphate (dephosphorylation)
- the complex of EEA1 + RAB5A/RAB5B/RAB5C -> RAB7A (indirect effect)
- RAB7A -> CTSD; ATPeV0A group (ATPeV0A, ATPeV0D, ATPeV1H, ATPeVS1, ATPeV0C, ATPeV0B); LAMP1_2 (indirect effect)
- Triacylated phosphatidyl-myo-inositol pentamannoside/Tetraacylated phosphatidyl-myo-inositol pentamannoside/Triacylated phosphatidyl-myo-inositol hexamannoside -> MRC
- MRC -> IL10; TGFB1/TGFB2/TGFB3 (indirect effect)
- Mannose-capped lipoarabinomannan -| SPHK (indirect effect)
- Mannose-capped lipoarabinomannan -> MRC
- Mannose-capped lipoarabinomannan -| the complex of ITGB2 + ITGAM; the complex of ITGAX + ITGB2
- SPHK -> Sphingosine 1-phosphate
- IGH -> FCGR1A group (FCGR1A, FCGR2A, FCGR2B, FCGR2C, FCGR3)
- Calcium cation -> CALM
- CALM -> CAMK2; PPP3C/PPP3R
- CAMK2 -> PIK3C3

## Orthologs on the map
- phosphatidylinositol 3-kinase (PIK3C3, VPS34, K00914) [EC 2.7.1.137]: human PIK3C3; budding yeast VPS34
- cathepsin S (CTSS, K01368) [EC 3.4.22.27]: human CTSS
- cathepsin D (CTSD, K01379) [EC 3.4.23.5]: human CTSD
- phosphate transport system substrate-binding protein (pstS, K02040): E. coli pstS
- apoptotic protease-activating factor (APAF1, K02084): human APAF1
- V-type H+-transporting ATPase subunit H (ATPeV1H, K02144): human ATP6V1H; budding yeast VMA13
- V-type H+-transporting ATPase subunit d (ATPeV0D, ATP6D, K02146): human ATP6V0D2, ATP6V0D1; budding yeast VMA6
- V-type H+-transporting ATPase subunit a (ATPeV0A, ATP6N, K02154): human TCIRG1, ATP6V0A2, ATP6V0A4, ATP6V0A1; budding yeast STV1, VPH1
- V-type H+-transporting ATPase 16kDa proteolipid subunit (ATPeV0C, ATP6L, K02155): human ATP6V0C; budding yeast VMA3, VMA11
- Bcl-2-antagonist of cell death (BAD, K02158): human BAD
- apoptosis regulator BAX (BAX, K02159): human BAX
- apoptosis regulator Bcl-2 (BCL2, K02161): human BCL2
- calmodulin (CALM, K02183): human CALML6, CALML5, CALM1, CALM2, CALM3, CALML3, CALML4; budding yeast CMD1
- caspase 3 (CASP3, K02187) [EC 3.4.22.56]: human CASP3
- FAS-associated death domain protein (FADD, K02373): human FADD
- nuclear factor NF-kappa-B p105 subunit (NFKB1, K02580): human NFKB1
- tumor necrosis factor superfamily, member 2 (TNF, TNFA, K03156): human TNF
- tumor necrosis factor receptor superfamily member 1A (TNFRSF1A, TNFR1, K03158): human TNFRSF1A
- tumor necrosis factor receptor type 1-associated DEATH domain protein (TRADD, K03171): human TRADD
- TNF receptor-associated factor 6 (TRAF6, K03175) [EC 2.3.2.27]: human TRAF6
- V-type H+-transporting ATPase 21kDa proteolipid subunit (ATPeV0B, ATP6F, K03661): human ATP6V0B; budding yeast VMA16
- V-type H+-transporting ATPase S1 subunit (ATPeVS1, ATP6S1, K03662): human ATP6AP1
- complement component 3 (C3, K03990): human C3
- complement component (3b/4b) receptor 1 (CR1, CD35, K04011): human CR1, CR1L
- molecular chaperone DnaK (dnaK, HSPA9, K04043): human HSPA9; budding yeast ECM10, SSC1, SSQ1; E. coli dnaK
- chaperonin GroEL (groEL, HSPD1, K04077) [EC 5.6.1.7]: human HSPD1; budding yeast TCM62, HSP60; E. coli groL
- serine/threonine-protein phosphatase 2B catalytic subunit (PPP3C, CNA, K04348) [EC 3.1.3.16]: human PPP3CA, PPP3CB, PPP3CC; budding yeast CNA1, CMP2
- RAF proto-oncogene serine/threonine-protein kinase (RAF1, K04366) [EC 2.7.11.1]: human RAF1
- mitogen-activated protein kinase 1/3 (ERK, MAPK1_3, K04371) [EC 2.7.11.24]: human MAPK1, MAPK3; budding yeast FUS3, KSS1
- interleukin 1 alpha (IL1A, K04383): human IL1A
- monocyte differentiation antigen CD14 (CD14, K04391): human CD14
- caspase 8 (CASP8, K04398) [EC 3.4.22.61]: human CASP8
- caspase 9 (CASP9, K04399) [EC 3.4.22.62]: human CASP9
- caspase 10 (CASP10, K04400) [EC 3.4.22.63]: human CASP10
- mitogen-activated protein kinase 8/9/10 (c-Jun N-terminal kinase) (JNK, K04440) [EC 2.7.11.24]: human MAPK8, MAPK9, MAPK10
- p38 MAP kinase (P38, K04441) [EC 2.7.11.24]: human MAPK14, MAPK11, MAPK13, MAPK12; budding yeast HOG1
- Janus kinase 2 (JAK2, K04447) [EC 2.7.10.2]: human JAK2
- RAC serine/threonine-protein kinase (AKT, K04456) [EC 2.7.11.1]: human AKT3, AKT1, AKT2
- E1A/CREB-binding protein (EP300, CREBBP, K04498) [EC 2.3.1.48]: human CREBBP, EP300
- Ras homolog gene family, member A (RHOA, K04513): human RHOA; budding yeast RHO1
- calcium/calmodulin-dependent protein kinase (CaM kinase) II (CAMK2, K04515) [EC 2.7.11.17]: human CAMK2A, CAMK2B, CAMK2D, CAMK2G
- interleukin 1 beta (IL1B, K04519): human IL1B
- interferon gamma (IFNG, K04687): human IFNG
- sphingosine kinase (SPHK, K04718) [EC 2.7.1.91]: human SPHK2, SPHK1; budding yeast LCB5, LCB4
- BH3 interacting domain death agonist (BID, K04726): human BID
- myeloid differentiation primary response protein MyD88 (MYD88, K04729): human MYD88
- interleukin-1 receptor-associated kinase 1 (IRAK1, K04730) [EC 2.7.11.1]: human IRAK1
- interleukin-1 receptor-associated kinase 2 (IRAK2, K04731) [EC 2.7.11.1]: human IRAK2
- interleukin-1 receptor-associated kinase 4 (IRAK4, K04733) [EC 2.7.11.1]: human IRAK4
- transcription factor p65 (RELA, K04735): human RELA
- interferon gamma receptor 1 (IFNGR1, CD119, K05132): human IFNGR1
- interferon gamma receptor 2 (IFNGR2, K05133): human IFNGR2
- interleukin 10 receptor alpha (IL10RA, CD210A, K05134): human IL10RA
- interleukin 10 receptor beta (IL10RB, CD210B, K05135): human IL10RB
- toll-like receptor 1 (TLR1, CD281, K05398): human TLR1
- lipopolysaccharide-binding protein (LBP, K05399): human LBP
- toll-interleukin 1 receptor (TIR) domain-containing adaptor protein (TIRAP, K05403): human TIRAP
- interleukin 6 (IL6, K05405): human IL6
- interleukin 12A (IL12A, K05406): human IL12A
- interferon alpha (IFNA, K05414): human IFNA1, IFNA2, IFNA4, IFNA5, IFNA6, IFNA7, IFNA8, IFNA10, IFNA13, IFNA14, IFNA16, IFNA17, IFNA21
- interferon beta (IFNB, K05415): human IFNB1
- interleukin 12B (IL12B, K05425): human IL12B
- interleukin 23 subunit alpha (IL23A, K05426): human IL23A
- interleukin 10 (IL10, CSIF, K05443): human IL10
- interleukin 18 (IL18, IL1F4, K05482): human IL18
- tyrosine-protein kinase Src (SRC, K05704) [EC 2.7.10.2]: human SRC
- spleen tyrosine kinase (SYK, K05855) [EC 2.7.10.2]: human SYK
- cyclic AMP-responsive element-binding protein 1 (CREB1, K05870): human CREB1
- serine/threonine-protein phosphatase 2B regulatory subunit (PPP3R, CNB, K06268): human CHP1, PPP3R1, PPP3R2, CHP2; budding yeast CNB1
- integrin alpha M (ITGAM, CD11b, K06461): human ITGAM
- integrin alpha X (ITGAX, CD11c, K06462): human ITGAX
- low affinity immunoglobulin gamma Fc receptor III (FCGR3, CD16, K06463): human FCGR3B, FCGR3A
- integrin beta 2 (ITGB2, CD18, K06464): human ITGB2
- low affinity immunoglobulin gamma Fc receptor II-a (FCGR2A, CD32, K06472): human FCGR2A
- high affinity immunoglobulin gamma Fc receptor I (FCGR1A, CD64, K06498): human FCGR1A
- CD74 antigen (CD74, DHLAG, K06505): human CD74
- lysosomal-associated membrane protein 1/2 (LAMP1_2, CD107, K06528): human LAMP1, LAMP2
- mannose receptor, C type (MRC, CD206, K06560): human PLA2R1, MRC1, MRC2
- C-type lectin domain family 4 member L/M (CLEC4L_M, DC-SIGN, K06563): human CLEC4M, CD209
- MHC class II antigen (MHC2, K06752): human 100507709, 100507714, 100509457, 101060835, HLA-DMA, HLA-DMB, HLA-DOA, HLA-DOB, HLA-DPA1, HLA-DPB1, HLA-DQA1, HLA-DQA2, HLA-DQB1, HLA-DQB2, HLA-DRA, HLA-DRB1, HLA-DRB3, HLA-DRB4, HLA-DRB5
- immunoglobulin heavy chain (IGH, K06856): human IGH
- B-cell CLL/lymphoma 10 (BCL10, K07368): human BCL10
- mucosa-associated lymphoid tissue lymphoma translocation protein 1 (MALT1, K07369) [EC 3.4.22.-]: human MALT1
- calcidiol 1-monooxygenase (25-hydroxyvitamin D3 1alpha-hydroxylase) (CYP27B1, K07438) [EC 1.14.15.18]: human CYP27B1
- Rho guanine nucleotide exchange factor 12 (ARHGEF12, LARG, K07532): human ARHGEF12
- Ras-related protein Rab-5A (RAB5A, K07887): human RAB5A
- Ras-related protein Rab-5B (RAB5B, K07888): human RAB5B; budding yeast YPT52
- Ras-related protein Rab-5C (RAB5C, K07889): human RAB5C
- Ras-related protein Rab-7A (RAB7A, YPT7, K07897) [EC 3.6.5.2]: human RAB7A; budding yeast YPT7
- high affinity immunoglobulin epsilon receptor subunit gamma (FCER1G, K07983): human FCER1G
- MHC class II transactivator (CIITA, K08060) [EC 2.7.11.1]: human CIITA
- regulatory factor X 5 (RFX5, K08061): human RFX5
- regulatory factor X-associated ankyrin-containing protein (RFXANK, K08062): human RFXANK
- regulatory factor X-associated protein (RFXAP, K08063): human RFXAP
- nuclear transcription factor Y, alpha (NFYA, HAP2, K08064): human NFYA; budding yeast HAP2
- nuclear transcription Y subunit beta (NFYB, HAP3, K08065): human NFYB; budding yeast HAP3
- nuclear transcription factor Y, gamma (NFYC, HAP5, K08066): human NFYC; budding yeast HAP5
- vitamin D3 receptor (VDR, NR1I1, K08539): human VDR
- cytochrome c (CYC, K08738): human CYCS; budding yeast CYC7, CYC1
- receptor-interacting serine/threonine-protein kinase 2 (RIPK2, K08846) [EC 2.7.11.1]: human RIPK2
- polo-like kinase 3 (PLK3, CNK, K08862) [EC 2.7.11.21]: human PLK3
- CCAAT/enhancer binding protein (C/EBP), beta (CEBPB, K10048): human CEBPB
- CCAAT/enhancer binding protein (C/EBP), gamma (CEBPG, K10049): human CEBPG
- C-type lectin domain family 4 member E (CLEC4E, MINCLE, K10059): human CLEC4E
- C-type lectin domain family 7 member A (CLEC7A, DECTIN1, K10074): human CLEC7A
- toll-like receptor 2 (TLR2, CD282, K10159): human TLR2
- toll-like receptor 4 (TLR4, CD284, K10160): human TLR4
- toll-like receptor 9 (TLR9, CD289, K10161): human TLR9
- nucleotide-binding oligomerization domain-containing protein 2 (NOD2, CARD15, K10165): human NOD2
- toll-like receptor 6 (TLR6, CD286, K10169): human TLR6
- Janus kinase 1 (JAK1, K11217) [EC 2.7.10.2]: human JAK1
- signal transducer and activator of transcription 1 (STAT1, K11220): human STAT1
- early endosome antigen 1 (EEA1, K12478): human EEA1
- low affinity immunoglobulin gamma Fc receptor II-b (FCGR2B, CD32, K12560): human FCGR2B
- caspase recruitment domain-containing protein 9 (CARD9, K12794): human CARD9
- nitric-oxide synthase, inducible (NOS2, K13241) [EC 1.14.13.39]: human NOS2
- transforming growth factor beta-1 (TGFB1, K13375): human TGFB1
- transforming growth factor beta-2 (TGFB2, K13376): human TGFB2
- transforming growth factor beta-3 (TGFB3, K13377): human TGFB3
- coronin-1A (CORO1A, K13882): human CORO1A
- cathelicidin antimicrobial peptide (CAMP, LL37, K13916): human CAMP
- serine/threonine-protein kinase PknG (pknG, K14949) [EC 2.7.11.1]
- UDP-MurNAc hydroxylase (namH, K14952)
- ipoprotein LpqH (lpqH, K14953)
- lipoprotein LprG (lprG, K14954)
- lipoprotein LprA (lprA, K14955)
- ESAT-6 family protein (esx, esat6, K14956)
- lymphocyte-specific protein 1 (LSP1, K14957): human LSP1
- kinase suppressor of Ras 1 (KSR1, K14958): human KSR1
- low affinity immunoglobulin gamma Fc receptor II-c (FCGR2C, CD32, K16824): human FCGR2C
- phosphatidylinositol-3-phosphatase (sapM, K21302) [EC 3.1.3.64]

## Compounds
- Calcium cation (C00076)
- Lipopolysaccharide (C00338)
- 1-Phosphatidyl-D-myo-inositol (C01194)
- Calcidiol (C01561)
- Calcitriol (C01673)
- 1-Phosphatidyl-1D-myo-inositol 3-phosphate (C04549)
- Sphingosine 1-phosphate (C06124)
- Trehalose-6,6'-dibehenate (C19190)
- Mycobacterial trehalose dimycolate (C21790)
- Lipomannan (G13101)
- Triacylated phosphatidyl-myo-inositol pentamannoside (G13105)
- Triacylated phosphatidyl-myo-inositol hexamannoside (G13106)
- Triacylated phosphatidyl-myo-inositol dimannoside (G13108)
- Tetraacylated phosphatidyl-myo-inositol dimannoside (G13109)
- Tetraacylated phosphatidyl-myo-inositol hexamannoside (G13112)
- Tetraacylated phosphatidyl-myo-inositol pentamannoside (G13113)
- Lipoarabinomannan (G13114)
- Mannose-capped lipoarabinomannan (G13115)

This pathway is Tuberculosis.
KEGG reference pathway map05152
Class: Human Diseases > Infectious disease: bacterial

Tuberculosis, or TB, is an infectious disease caused by Mycobacterium tuberculosis. One third of the world's population is thought to be infected with TB. About 90% of those infected result in latent infections, and about 10% of latent infections develop active diseases when their immune system is impaired due to the age, other diseases such as AIDS or exposure to immunosuppressive drugs. TB is transmitted through the air and primarily attacks the lungs, then it can spread by the circulatory system to other parts of body. Once TB bacilli have entered the host by the respiratory route and infected macrophages in the lungs, they interfere with phagosomal maturation, antigen presentation, apoptosis and host immune system to establish persistent or latent infection.

## Diseases
- Tuberculosis (H00342)

## Related pathways
- Lipoarabinomannan (LAM) biosynthesis (map00571)
- MAPK signaling pathway (map04010)
- Apoptosis (map04210)
- Antigen processing and presentation (map04612)
- Toll-like receptor signaling pathway (map04620)
- NOD-like receptor signaling pathway (map04621)
- JAK-STAT signaling pathway (map04630)

## References
- Saiga H et al. Innate immune effectors in mycobacterial infection. Clin Dev Immunol 2011:347594 (2011) doi:10.1155/2011/347594
- Dheda K et al. The immunology of tuberculosis: from bench to bedside. Respirology 15:433-50 (2010) doi:10.1111/j.1440-1843.2010.01739.x
- van Crevel R et al. Innate immunity to Mycobacterium tuberculosis. Clin Microbiol Rev 15:294-309 (2002) doi:10.1128/CMR.15.2.294-309.2002
- Torrelles JB et al. Role of C-type lectins in mycobacterial infections. Curr Drug Targets 9:102-12 (2008) doi:10.2174/138945008783502467
- Jo EK et al. Intracellular signalling cascades regulating innate immune responses to Mycobacteria: branching out from Toll-like receptors. Cell Microbiol 9:1087-98 (2007) doi:10.1111/j.1462-5822.2007.00914.x
- Marakalala MJ et al. The role of Syk/CARD9-coupled C-type lectin receptors in immunity to Mycobacterium tuberculosis infections. Clin Dev Immunol 2010:567571 (2010) doi:10.1155/2010/567571
- Koul A et al. Interplay between mycobacteria and host signalling pathways. Nat Rev Microbiol 2:189-202 (2004) doi:10.1038/nrmicro840
- Torrelles JB and Schlesinger LS. Diversity in Mycobacterium tuberculosis mannosylated cell wall determinants impacts adaptation to the host. Tuberculosis (Edinb) 90:84-93 (2010) doi:10.1016/j.tube.2010.02.003
- Briken V et al. Mycobacterial lipoarabinomannan and related lipoglycans: from biogenesis to modulation of the immune response. Mol Microbiol 53:391-403 (2004) doi:10.1111/j.1365-2958.2004.04183.x
- Baena A and Porcelli SA. Evasion and subversion of antigen presentation by Mycobacterium tuberculosis. Tissue Antigens 74:189-204 (2009) doi:10.1111/j.1399-0039.2009.01301.x
- Flannagan RS et al. Antimicrobial mechanisms of phagocytes and bacterial evasion strategies. Nat Rev Microbiol 7:355-66 (2009) doi:10.1038/nrmicro2128
- Pieters J. Mycobacterium tuberculosis and the macrophage: maintaining a balance. Cell Host Microbe 3:399-407 (2008) doi:10.1016/j.chom.2008.05.006
- Scherr N et al. Interference of Mycobacterium tuberculosis with macrophage responses. Indian J Exp Biol 47:401-6 (2009)
- Reith W et al. Regulation of MHC class II gene expression by the class II transactivator. Nat Rev Immunol 5:793-806 (2005) doi:10.1038/nri1708
- Rothfuchs AG et al. Dectin-1 interaction with Mycobacterium tuberculosis leads to enhanced IL-12p40 production by splenic dendritic cells. J Immunol 179:3463-71 (2007) doi:10.4049/jimmunol.179.6.3463
- Master SS et al. Mycobacterium tuberculosis prevents inflammasome activation. Cell Host Microbe 3:224-32 (2008) doi:10.1016/j.chom.2008.03.003
- Shtrichman R and Samuel CE. The role of gamma interferon in antimicrobial immunity. Curr Opin Microbiol 4:251-9 (2001) doi:10.1016/S1369-5274(00)00199-5
- PubMed ids linked to this entry: 11378475, 11932234, 15083155, 15228522, 16200082, 17359235, 17785780, 18288961, 18407066, 18541216, 19369951, 19563525, 19634703, 20199890, 20415982, 21274433, 21274449
